# Organohalide Respiration-driven PMF Generation (OH-PMF) Family (TC 3.D.15)

Transporter Classification Database family. Class 3: Primary Active Transporters; subclass 3.D: Oxidoreduction-driven transporters.

Organohalide Respiration-driven PMF Generation (OP-PMF) Family

Dehalococcoides strains grow obligately by respiration with hydrogen as an electron donor and halogenated compounds as terminal electron acceptors, catalysed by a single membrane-integrated protein supercomplex. Many insights have been gained into the respiratory complex based on physiological experiments, biochemical analyses, genome sequencing, and proteomics. The mode of energy conservation involves a respiratory complex. The proton required for periplasmic dehalogenation originates from inside the cell, suggesting an electrogenic protonation of the electron acceptor, while two protons are released into the periplasm by hydrogen oxidation. This simple mechanism of pmf generation aligns with the subunit composition of the respiratory complex, the orientation of the subunits in the membrane, the absence of quinones as electron mediators, the rigidity of the cell membrane, as evidenced by its phospholipid fatty acid composition, and with proton channels formed by protonatable amino acid residues identified in the AlphaFold2-predicted structure of one of the membrane-spanning subunits. The respiration model is characterised by: (i) electrogenic protonation of the electron acceptor; (ii) reliance on a single protein complex for pmf generation without quinones; (iii) lack of transmembrane cytochromes; (iv) presence of both redox-active centres on the same side of the membrane, both facing the periplasm; and (v) restriction of the electron flow to periplasmic subunits of the respiratory complex. This type of respiration may represent an ancestral, quinone-free mechanism, offering inspiring new biotechnological applications.

There may be 7 protein constituents of the complex:

1. HupL Ni-Fe H2 uptake hydrogenase, large subunit of 526 aas

2. HupS Ni-Fe H2 uptake hydropenase, small subunit of 354 aas

3. HupX 4Fe-4 S cluster binding protein of 267 aas

4. OmcA Organohalide resperation molybdoenzyme A

5. OmcB Organohalide resperation molybdoenzyme B

6. RdhA Reductive dehalogenase anchoring protein of 554 aas

7. RdhB Reductive dehalogenase anchoring protein of 99 aas.

Proteins 1 - 3 and 6 and 7 werre listed in NCBI, but 4 and 5 were not.

Bioremediation of toxic organohalogens resulted in the identification of organohalide-respiring bacteria harbouring reductive dehalogenases (RDases). RDases consist of the catalytic subunit (RdhA, encoded by rdhA) that has a single N-terminal TMS, and a small putative membrane anchor (RdhB, encoded by rdhB with 3 TMSs) that locates the A subunit to the outside of the cytoplasmic membrane. An rdhA gene has been found in an uncultured δ-proteobacterial genome that was not accompanied by an rdhB gene, but it contained TMSs at its N-terminus. It is likely a hybrid of RdhA and RdhB, directly connected to the membrane with TMSs. Hybrid putative rdh genes are present in the genomes of pure cultures and uncultured members of Bacteriodetes and Delta-proteobacteria, but also in the genomes of the candidate divisions. The encoded hybrid putative RDases have the cytoplasmic or exoplasmic C-terminal localization and cluster phylogenetically separately from the existing RDase groups (Atashgahi 2019).